Relations between molecules in a Homo sapiens pathway from INOH.
These relations were computed from reaction records, so a cited paper may support only one of the underlying steps. Where INOH names a whole class, such as kinases, every member is listed, tested or not.

- Each of CDP, CTP is consumed under control of NME1, NME2, NME3, NME4, NME5, NME6, NME7.
- CDP is used to produce CTP.
- CTP is used to produce ATP, CDP.
- Each of NME1, NME2, NME3, NME4, NME5, NME6, NME7 controls production of CDP, CTP.
- ADP reacts with CTP.

Genes (7): NME1, NME2, NME3, NME4, NME5, NME6, NME7
Small molecules (4): ADP; ATP; CDP; CTP

Pathway: ATP + CDP = ADP + CTP ( Pyrimidine Nucleotides and Nucleosides metabolism )